TYW1
Organism: Homo sapiens
Identifier: Q9NV66
Protein name: S-adenosyl-L-methionine-dependent tRNA 4-demethylwyosine synthase TYW1

Regulation collected from pathway and interaction resources:
1. AR (Androgen receptor) regulates transcription of TYW1 [HTRIdb; PMID 20610535]

Intercellular roles and location: intracellular, transmembrane